2-(omega-methylthio)alkylmalate dehydratase
Rhea reaction RHEA:50656

Enzyme classification: EC 4.2.1.170, 2-(omega-methylthio)alkylmalate dehydratase
Equation: 3-(2-methylsulfanyl)ethylmalate = 2-(2-methylsulfanyl)ethylmaleate + H2O
Left side:
- 3-(2-methylsulfanyl)ethylmalate [3-(2-methylthioethyl)malate(2−)]: CHEBI:133497; formula C7H10O5S, charge -2; SMILES CSCCC(C(=O)[O-])C(O)C(=O)[O-]
Right side:
- 2-(2-methylsulfanyl)ethylmaleate [2-(2-methylthio)ethylmaleate(2−)]: CHEBI:133499; formula C7H8O4S, charge -2; SMILES CSCC/C(=C/C(=O)[O-])C(=O)[O-]
- H2O [water]: CHEBI:15377; formula H2O, charge 0; SMILES O
Reaction SMILES (left to right): CSCCC(C(=O)[O-])C(O)C(=O)[O-]>>CSCC/C(=C/C(=O)[O-])C(=O)[O-].[H]O[H]
Status: approved, chemically balanced.
Gene Ontology function: GO:0120528 2-(omega-methylthio)alkylmalate dehydratase activity
Cross-references: MetaCyc RXN-18183
Comment: RHEA:50656 part of RHEA:50640
Specific form of: a 3-(omega-methylsulfanyl)alkylmalate = a 2-(omega-methylsulfanyl)alkylmaleate + H2O (RHEA:50636)

Enzymes curated in Swiss-Prot (3 proteins, 1 organisms):
- Arabidopsis thaliana (Mouse-ear cress): IIL1, 3-isopropylmalate dehydratase large subunit, chloroplastic (Q94AR8; experimental; PMID:19597944); SSU3, 3-isopropylmalate dehydratase small subunit 3 (Q9LYT7; experimental; PMID:19597944); SSU2, 3-isopropylmalate dehydratase small subunit 2 (Q9ZW84; experimental; PMID:19597944)

Literature: PMID:19597944
